MNXR130087: aldose reductase

Reaction: 3-O-methyl-D-glucose (MNXM1108157) + NADPH (MNXM738702) = 3-O-Methyl-D-sorbitol (MNXM166226) + NADP(+) (MNXM5)
Not balanced or not checked.
EC numbers: 1.1.1.21 (aldose reductase)

The same reaction in each source database:
- SABIO-RK 10835: H+ + NADPH + 3-O-Methyl-D-glucose = NADP+ + 3-O-Methyl-D-sorbitol
